Compound: Coixenolide
KEGG compound C17566

Properties:
Formula: C38H70O4
Exact mass: 590.5274
Mol weight: 590.96

Cross-references:
PubChem: 96023911
ChEBI: 81189
NIKKAJI: J2.398.032K
